MNXR182248: RXN-5921.c.metaexp.D-CARNITINE_NAD_NADH

Reaction: trimethylamine (MNXM1094294) + (3R)-3-hydroxy-4-oxobutanoate (MNXM148316) + NAD(+) (MNXM8) + H2O (WATER) = NADH (MNXM10) + (S)-carnitine (MNXM1105736) + H(+) (MNXM1) + O2 (MNXM735438)
Mass and charge balanced.
Compounds:
- trimethylamine (MNXM1094294; chebi:58389), C3H10N, charge 1, SMILES C[NH+](C)C
- (3R)-3-hydroxy-4-oxobutanoate (MNXM148316; chebi:138809), C4H5O4, charge -1, SMILES O=C[C@H](O)CC(=O)[O-]
- NAD(+) (MNXM8; chebi:57540), C21H26N7O14P2, charge -1, SMILES NC(=O)C1=CC=C[N+]([C@@H]2O[C@H](COP(=O)([O-])OP(=O)([O-])OC[C@H]3O[C@@H](N4C=NC5=C4N=CN=C5N)[C@H](O)[C@@H]3O)[C@@H](O)[C@H]2O)=C1
- H2O (WATER; mnx:WATER), H2O, charge 0, SMILES [H]O[H]
- NADH (MNXM10; chebi:57945), C21H27N7O14P2, charge -2, SMILES NC(=O)C1=CN([C@@H]2O[C@H](COP(=O)([O-])OP(=O)([O-])OC[C@H]3O[C@@H](N4C=NC5=C4N=CN=C5N)[C@H](O)[C@@H]3O)[C@@H](O)[C@H]2O)C=CC1
- (S)-carnitine (MNXM1105736; chebi:11060), C7H15NO3, charge 0, SMILES C[N+](C)(C)C[C@@H](O)CC(=O)[O-]
- H(+) (MNXM1; mnx:PROTON), H, charge 1, SMILES [H+]
- O2 (MNXM735438; chebi:15379), O2, charge 0, SMILES O=O

The same reaction in each source database:
- ModelSEED rxn37260 (RXN-5921.c.metaexp.D-CARNITINE_NAD_NADH): NADH + O2 + H+ + D-Carnitine = H2O + NAD + (CH3)3N + D,L-malic semialdehyde
